Relations of Homo sapiens LINC02086 in Comparative Toxicogenomics Database, through Pathway Commons

LINC02086 is affected by sodium arsenite [PMID 29301061].